A human disease entry

[Genes]
* (ECA2) GABRG2 (gamma-aminobutyric acid type A receptor subunit gamma2)
* (ECA4) GABRA1 (gamma-aminobutyric acid type A receptor subunit alpha1)
* (ECA5) GABRB3 (gamma-aminobutyric acid type A receptor subunit beta3)
* (ECA6) CACNA1H (calcium voltage-gated channel subunit alpha1 H)

[Pathways]
* GABAergic synapse (hsa04727)
* Neuroactive ligand signaling (hsa04082)
* Cadherin signaling (hsa04519)

[Networks]
* Neuroactive ligand signaling (nt06544)
* Cadherin signaling (nt06549)

The disease described above: Childhood absence epilepsy
KEGG disease H02215
Category: Nervous system disease

Childhood absence epilepsy (CAE/ECA) is a common idiopathic generalized epilepsy, accounts for 10% to 12% of epilepsy in children under 16 years of age. This condition begins in childhood with absences, which are brief episodes of loss of consciousness. It has been reported that mutations in several genes encoding subunits of the GABAA receptor are associated with this disease.

[Parent group]
* Idiopathic generalized epilepsies

[Classification]
* Human diseases in ICD-11 classification > 08 Diseases of the nervous system > Epilepsy or seizures > 8A61  Genetic or presumed genetic syndromes primarily expressed as epilepsy
* Pathway-based classification of diseases > Cellular process > nt06544  Neuroactive ligand signaling
* Pathway-based classification of diseases > Cellular process > nt06549  Cadherin signaling

[Cross-references]
* ICD-11: 8A61.21
* MeSH: D004832
* OMIM: 600131 607681 611136 612269 611942

[References]
* Wallace RH et al. Mutant GABA(A) receptor gamma2-subunit in childhood absence epilepsy and febrile seizures. Nat Genet 28:49-52 (2001) doi:10.1038/88259
* Tanaka M et al. Hyperglycosylation and reduced GABA currents of mutated GABRB3 polypeptide in remitting childhood absence epilepsy. Am J Hum Genet 82:1249-61 (2008) doi:10.1016/j.ajhg.2008.04.020
* Chen Y et al. Association between genetic variation of CACNA1H and childhood absence epilepsy. Ann Neurol 54:239-43 (2003) doi:10.1002/ana.10607
